Pathway figure: Advances in Immunosuppressive Agents Based on Signal Pathway
Paper: Advances in Immunosuppressive Agents Based on Signal Pathway. Zhiqing Xu, et al. Front Pharmacol. 2022;13:917162. PMC9178660, F5
Candidate Homo sapiens genes, from OCR of the figure and alias matching: ELK1, GRB2, EGF

Caption: Mechanistic map of the classical and ERK5 MAPK signaling pathway. c-Myc, cell-myc; EGF, epidermal growth factor; Elk-1, ETS domain-containing protein Elk-1; ERK, extracellular regulated protein kinases; GDP, guanosine diphosphate; GTP, guanosinetriphosphate; GRB2, growth factor receptor-bound protein 2; MEK, mitogen-activated protein kinase kinase; MKP, mitogen-activated protein kinase phosphatase1; Nur77, nerve growthfactor-induced gene B; PKC, protein kinase C; PTP, protein tyrosine phosphatase; Ras, rennin angiotensin system; RTK, receptor tyrosine kinases; SHC, Src homology 2 domain containing; SOS, son of sevenless The figure is created with BioRender.com.
